# Quillaic acid 3-O-alpha-L-rhamnosyl-1,3-(beta-D-galactosyl-1,2)-beta-D-glucuronide-28-O-beta-D-xylosyl-1,4-alpha-L-rhamnosyl-1,2-beta-D-fucoside
KEGG compound C22661
Also called: Quillaic acid 3-O-alpha-L-Rha-(1->3)-[beta-D-Gal-(1->2)]-beta-D-GlcA-28-O-beta-D-Xyl-(1->4)-alpha-L-Rha-(1->2)-beta-D-Fuc

[Reactions]
  Quillaic acid 3-O-alpha-L-rhamnosyl-1,3-(beta-D-galactosyl-1,2)-beta-D-glucuronide-28-O-alpha-L-rhamnosyl-1,2-beta-D-fucoside + UDP-D-xylose <=> Quillaic acid 3-O-alpha-L-rhamnosyl-1,3-(beta-D-galactosyl-1,2)-beta-D-glucuronide-28-O-beta-D-xylosyl-1,4-alpha-L-rhamnosyl-1,2-beta-D-fucoside + UDP (R13160, EC 2.4.2.-)
  Quillaic acid 3-O-alpha-L-rhamnosyl-1,3-(beta-D-galactosyl-1,2)-beta-D-glucuronide-28-O-beta-D-xylosyl-1,4-alpha-L-rhamnosyl-1,2-beta-D-fucoside + UDP-apiose <=> Quillaic acid 3-O-alpha-L-rhamnosyl-1,3-(beta-D-galactosyl-1,2)-beta-D-glucuronide-28-O-beta-D-apiosyl-1,3-beta-D-xylosyl-1,4-alpha-L-rhamnosyl-1,2-beta-D-fucoside + UDP (R13163, EC 2.4.2.-)
  Quillaic acid 3-O-alpha-L-rhamnosyl-1,3-(beta-D-galactosyl-1,2)-beta-D-glucuronide-28-O-beta-D-xylosyl-1,4-alpha-L-rhamnosyl-1,2-beta-D-fucoside + UDP-D-xylose <=> Quillaic acid 3-O-alpha-L-rhamnosyl-1,3-(beta-D-galactosyl-1,2)-beta-D-glucuronide-28-O-beta-D-xylosyl-1,3-beta-D-xylosyl-1,4-alpha-L-rhamnosyl-1,2-beta-D-fucoside + UDP (R13164, EC 2.4.2.-)

[Pathways]
  Biosynthesis of various plant secondary metabolites (map00999)
